RPS16P5: innate immunity interactions
Curated in InnateDB. Organism: Homo sapiens.

RPS16P5 interacts with POLR2F (transcriptional regulation; RPS16P5 dna). chromatin immunoprecipitation assay, lymphocyte, Burkitt lymphoma cell line, PMID 23994473